Protein: NELFCD (negative elongation factor complex member C/D)
Species: Homo sapiens
Database: PhosphoSitePlus regulatory sites
Protein type: Adaptor/scaffold
UniProt: Q8IXH7-4

Modified sites with a known effect (1):
- Y6 phosphorylation: __MDEDYyGSAAEWG | domain TH1 | function: protein degradation; molecular association, regulation; phosphorylation | process: cell motility, induced; signaling pathway regulation | protein binding: PAK1 (disrupted); ARAF (disrupted) | note: MAPK/ERK signaling, enhanced ERK phosphorylation | PMID 22238675
